Diminished protective oxidative stress response
Key event 1869, AOP-Wiki

Level of organisation: Cellular
Cell type: cell
Organ: organ
Component: process cellular response to oxidative stress (GO:0034599), object reactive oxygen species (CHEBI:26523), action increased
Component: process response to reactive oxygen species (GO:0000302), object reactive oxygen species (CHEBI:26523), action increased
Component: process cellular response to oxidative stress (GO:0034599), action decreased
Upstream events: Increased SARS-CoV-2 production; Coagulation
Downstream events: Coagulation; NLRP3 inflammasome activity, increased
Taxa (evidence): Homo sapiens (high)
Life stages: All life stages (high)
Sex: Unspecific (high)

Part of:
- Dysregulated prolonged Toll Like Receptor 9 (TLR9) activation leading to Multi Organ Failure involving Acute Respiratory Distress Syndrome (ARDS) (AOP 377, as key event)
- Binding to ACE2 leading to thrombosis and disseminated intravascular coagulation (AOP 379, as key event)
- SARS-CoV-2 infection leading to hyperinflammation (AOP 406, as key event)
- SARS-CoV-2 infection leading to pyroptosis (AOP 407, as key event)
- Increased reactive oxygen species production leading to decreased cognitive function (AOP 488, as key event)

How it works:
The "Diminished Protective Oxidative Stress Response" is a critical key event in the Adverse Outcome Pathway (AOP) framework that plays a central role in understanding how exposure to various stressors can lead to adverse outcomes.
Oxidative stress is caused by an imbalance between the production of reactive oxygen and the detoxification of reactive intermediates. Reactive intermediates such as peroxides and free radicals can be very damaging to many parts of cells such as proteins, lipids, and DNA. Severe oxidative stress can trigger apoptosis and necrosis. (Ref. IPA, NRF2-mediated Oxidative Stress Response, version60467501, release date: 2020-11-19)
One essential component of this key event is the activity of Nuclear factor erythroid 2-related factor 2 (Nrf2), a transcription factor that plays a pivotal role in the regulation of the oxidative stress response. Detecting Nrf2 activity is crucial for assessing the status of the oxidative stress response.
The cellular defence/defense response to oxidative stress includes induction of detoxifying enzymes and antioxidant enzymes. Nuclear factor-erythroid 2-related factor 2 (Nrf2) binds to the antioxidant response elements (ARE) within the promoter of these enzymes and activates their transcription. Inactive Nrf2 is retained in the cytoplasm by association with an actin-binding protein Keap1. Upon exposure of cells to oxidative stress, Nrf2 is phosphorylated in response to the protein kinase C, phosphatidylinositol 3-kinase and MAP kinase pathways. After phosphorylation, Nrf2 translocates to the nucleus, binds AREs, and transactivates detoxifying enzymes and antioxidant enzymes, such as glutathione S-transferase, cytochrome P450, NAD(P)H quinone oxidoreductase, heme oxygenase, and superoxide dismutase. (Ref. IPA, NRF2-mediated Oxidative Stress Response, version60467501, release date: 2020-11-19)
Nrf2, a master regulator of oxidative stress through enhanced expression of anti-oxidant genes of glutathione and thioredoxin-antioxidant systems, has anti-inflammatory, anti-apoptotic, and antioxidant effects. Dimethyl fumarate (DMF), an activator of Nrf2, can decrease inflammation and reactive oxygen species (ROS) through the inhibition of NF-kappaB by inducing anti-oxidant enzymes (Jackson et al, 2014; Hassan et al, 2020; Timpani et al, 2021).
Inactivation of Nrf2 causes diminished protective responses to ROS.

How it is measured or detected:
Oxidative stress can be measured as follows:
1. Direct detection of reactive oxygen species (ROS)
ROS can be detected by intracellular ROS assay, in vitro ROS/RNS assay. Nitric oxide can be detected in intracellular nitric oxide assay (Ashoka et al, 2020).
Hydroxyl, peroxyl, or other ROS can be measured using a fluorescence probe, 2', 7'-Dichlorodihydrofluorescin diacetate (DCFH-DA), at fluorescence detection at 480 nm/530 nm.
Hydrogen peroxide (H2O2) can be detected with a colorimetric probe, which reacts with H2O2 in a 1:1 stoichiometry to produce a bright pink colored product, followed by the detection with a standard colorimetric microplate reader with a filter in the 540-570 nm range.
ROS can be detected by PEGylated bilirubin-coated iron oxide nanoparticles in whole blood (Lee et al, 2020).
2. Measurement of anti-oxidants
The level of catalase, glutathione, or superoxide dismutase can be measured as anti-oxidants. Catalase is an anti-oxidative enzyme that catalyses the resolution of hydrogen peroxide (H2O2) into H2O and O2. The chemiluminescence or fluorescence of HRP catalytic reaction can be detected with residual H2O2 and probes (DHBS+AAP, or ADHP (10-Acetyl-3, 7-dihydroxyphenoxazine)).
Anti-oxidant capacity is also one of the oxidative stress markers. Oxygen radical antioxidant capacity (ORAC), hydroxyl radical antioxidant capacity (HORAC), total antioxidant capacity (TAC), the cell-based exogenous antioxidant assay can be used for measuring the antioxidant capacity.
3. Detection of damages in protein, lipid, DNA or RNA
Oxidation of protein can be measured by the detection of protein carbonyl content (PCC), 3-nitrotyrosine, advanced oxidation protein products, or BPDE protein adduct.
DNA oxidation can be detected with 8-oxo-dG / 8-hydroxy-2'-deoxyguanosine (8-OHdG) by ELISA or HPLC (Chepelev et al, 2015; Valavanidis et al, 2009).
Lipid peroxides decompose to form malondialdehyde (MDA) and 4, hydroxynonenal (4-HNE), natural bi-products of lipid peroxidation. Lipid peroxidation can be monitored by thiobarbituric acid (TBA) reactive substances in biological samples. MDA and TBA form MDA-TBA adduct in a 1:2 stoichiometry and detected by colorimetric or fluorometric measurement.
4. Detection of Nrf2 activity
Measuring Nrf2 activity involves assessing its transcriptional activity or protein abundance.
Several methods can be employed to detect Nrf2 activity, and these include:
a. Luciferase Reporter Assay:
- This widely used method involves creating a reporter plasmid containing Nrf2-responsive antioxidant response element (ARE) sequences and a luciferase gene.
- Cells of interest are transfected with the Nrf2-ARE luciferase reporter construct.
- After exposure to the stressor of interest, cells are lysed, and luciferase activity is measured.
- Increased luciferase activity indicates Nrf2 activation, while decreased activity suggests diminished Nrf2 activity.
b. Quantitative PCR (qPCR):
- Assessing Nrf2 activity at the transcriptional level can be achieved through qPCR.
- Specific Nrf2 target genes (e.g., NQO1, HO-1) are selected and their mRNA levels are quantified.
- Increased expression of these genes is indicative of Nrf2 activation, while reduced expression suggests diminished Nrf2 activity.
c. Western Blotting:
- This method allows the detection of Nrf2 protein levels in cell or tissue samples.
- After exposure to a stressor, proteins are extracted, separated by electrophoresis, and transferred to a membrane.
- Specific antibodies against Nrf2 are used to detect its abundance.
- Increased Nrf2 protein levels suggest Nrf2 activation, while reduced levels indicate diminished activity.
d. Immunofluorescence:
- Immunofluorescence can be used to assess the cellular localization of Nrf2.
- Cells are fixed and probed with antibodies specific to Nrf2, followed by fluorescently labeled secondary antibodies.
- Nrf2 localization within the cell (e.g., cytoplasm or nucleus) can indicate its activation status.
e. Electrophoretic Mobility Shift Assay (EMSA):
- EMSA is a technique that measures the binding of Nrf2 to ARE sequences.
- Radioactively labeled ARE sequences are incubated with nuclear extracts, and the formation of DNA-protein complexes is visualized on a gel.
- The intensity of the complex can indicate Nrf2 binding activity.

Taxonomic applicability:
Response to ROS occurs in many cell types and tissues in all life stages and the broad range of mammals.

References:
Ashoka, A.H. et al. (2020), “Recent Advances in Fluorescent Probes for Detection of HOCl and HNO”, ACS omega, 5(4), 1730-1742. https://doi.org/10.1021/acsomega.9b03420.
Chepelev, N.L. et al. (2015), “HPLC Measurement of the DNA Oxidation Biomarker, 8-oxo-7,8-dihydro-2'-deoxyguanosine, in Cultured Cells and Animal Tissues”, J Vis Exp, e52697-e52697, https://doi.org/10.3791/52697.
Hassan, S.M. et al. (2020), “The Nrf2 Activator (DMF) and Covid-19: Is there a Possible Role?”, Med Arch, 74(2), 134-138. https://doi.org/10.5455/medarh.2020.74.134-138.
Jackson, A.F. et al. (2014), “Case study on the utility of hepatic global gene expression profiling in the risk assessment of the carcinogen furan”, Toxicol Appl Pharmacol, 274, 63-77, https://doi.org/10.1016/j.taap.2013.10.019.
Lee, D.Y. et al. (2020), “PEGylated Bilirubin-coated Iron Oxide Nanoparticles as a Biosensor for Magnetic Relaxation Switching-based ROS Detection in Whole Blood”, Theranostics, 10(5), 1997-2007. https://doi.org/10.7150/thno.39662.
Timpani, C.A, E. Rybalka. (2021), “Calming the (Cytokine) Storm: Dimethyl Fumarate as a Therapeutic Candidate for COVID-19.”, Pharmaceuticals, 14(1), 15. https://doi.org/10.3390/ph14010015.
Valavanidis, A. et al. (2009), “8-hydroxy-2' -deoxyguanosine (8-OHdG): A critical biomarker of oxidative stress and carcinogenesis”, J Environ Sci Health C Environ Carcinog Ecotoxicol Rev. 27, 120-39. https://doi.org/10.1080/10590500902885684